Pathway figure: Schematics of cellular energy-generating pathways
Paper: Interaction of the cryptic fragment of myelin basic protein with mitochondrial voltage-dependent anion-selective channel-1 affects cell energy metabolism. Albert G. Remacle, et al. Biochem J. 2018 Jul 31;475(14):2355-2376. PMC6585447, F1
Automatic matches of the figure's words to Homo sapiens gene names (unchecked): VDAC1, HK2

Caption: Glycolysis and energy metabolism pathways - Glycolysis is the major metabolic pathway in the cell cytoplasm. HK2 binds to the mitochondrial outer-membrane (MOM)-associated voltage-dependent anion-selective channel-1 (VDAC-1) to gain a preferential access to the mitochondrially-generated ATP. The first step of glycolysis is initiated by hexokinase 2 (HK2) that catalyzes the phosphorylation of one glucose molecule [imported from the extracellular space via glucose transporters (GT)] to glucose-6-phosphate (glucose-6P). Following 9 successive reactions, one glucose-6P molecule is converted into two pyruvate molecules (+2 ATP molecules). Depending on the oxygen (O2) level, the pyruvate metabolism pathway takes place either aerobically or anaerobically. (a) In aerobic conditions (+O2), pyruvate is transported to the mitochondrial matrix via VDAC-1 and the mitochondria inner membrane (MIM)-associated pyruvate transporter (PT), where it is oxidized into acetyl CoA (+2 ATP/glucose) and then metabolized in the Krebs cycle (+2 ATP/glucose) followed by oxidative phosphorylation (OxPhos; ~32 ATP/glucose). (b) In anaerobic conditions (−O2), pyruvate is reduced by L-lactate dehydrogenase (L-LDHa) into L-lactate (+2 ATP/glucose) that is secreted into the extracellular space via lactate transporter (LT). (c) In many cancer cells, the pyruvate anaerobic pathway occurs even in the presence of O2 and fully functioning mitochondria – this is called the Warburg effect (aerobic glycolysis). In the latter, cancer cells show a high rate of glycolysis concomitant with an increased glucose uptake and lactate production. - Other proteins depicted in the schematic - ATP-α and ATP-β, ATP synthase a and β subunits form a complex that undergoes a sequence of conformational changes leading to the formation of ATP from ADP and inorganic phosphate (Pi); ANT, adenine nucleotide translocase serves as a transporter for ADP and ATP. GRP78, 78kDa glucose-regulated protein is a chaperone protein that targets mitochondrial compartment in the endoplasmic reticulum-stress response in apoptosis signaling pathway. VDAC-1 “opened” and “closed” configurations - In both VDAC-1●HK2 and VDAC-1●ANT complexes the VDAC-1 pore is in its ‘opened” configuration allowing metabolites (e.g. pyruvate, ADP and ATP) to freely circulate between the cytoplasm and the mitochondrial matrix. Both methyl jasmonate (MJ) and free tubulin lead to VDAC-1 “closed” configuration and apoptosis. MJ binding to HK2 dissociates the latter from VDAC-1 that becomes free to interact with pro-apoptotic molecules, whereas free tubulin penetrates into the VDAC-1 channel pore to block channel conductance, leading to cell death.
